MNXR189208: R08403

Reaction: DNA 2,6-diamino-5-formamido-3,4-dihydro-4-oxopyrimidine (MNXM1101294) = DNA containing guanine (MNXM1103627) + H2O (WATER)
Not balanced or not checked.
Compounds:
- DNA 2,6-diamino-5-formamido-3,4-dihydro-4-oxopyrimidine (MNXM1101294; seedM:cpd16484)
- DNA containing guanine (MNXM1103627; seedM:cpd13370)
- H2O (WATER; mnx:WATER), H2O, charge 0, SMILES [H]O[H]
EC numbers: 4.3.2.4 (purine imidazole-ring cyclase)

The same reaction in each source database:
- ModelSEED rxn11912 (R08403): DNA 2,6-diamino-5-formamido-3,4-dihydro-4-oxopyrimidine = H2O + DNA containing guanine
